References for The Tentonin or TMEM150 (TMEM150) Family (TC 8.A.113)

Anderson, E.O., E.R. Schneider, J.D. Matson, E.O. Gracheva, and S.N. Bagriantsev. (2018). TMEM150C/Tentonin3 Is a Regulator of Mechano-gated Ion Channels. Cell Rep 23: 701-708.
Chung, J., F. Nakatsu, J.M. Baskin, and P. De Camilli. (2015). Plasticity of PI4KIIIα interactions at the plasma membrane. EMBO Rep 16: 312-320.
Dubin, A.E., S. Murthy, A.H. Lewis, L. Brosse, S.M. Cahalan, J. Grandl, B. Coste, and A. Patapoutian. (2017). Endogenous Piezo1 Can Confound Mechanically Activated Channel Identification and Characterization. Neuron. 94: 266-270.e3.
El-Asrag, M.E., P.I. Sergouniotis, M. McKibbin, V. Plagnol, E. Sheridan, N. Waseem, Z. Abdelhamed, D. McKeefry, K. Van Schil, J.A. Poulter, , C.A. Johnson, I.M. Carr, B.P. Leroy, E. De Baere, C.F. Inglehearn, A.R. Webster, C. Toomes, and M. Ali. (2015). Biallelic mutations in the autophagy regulator DRAM2 cause retinal dystrophy with early macular involvement. Am J Hum Genet 96: 948-954.
Hong, G.S., B. Lee, and U. Oh. (2017). Evidence for Mechanosensitive Channel Activity of Tentonin 3/TMEM150C. Neuron. 94: 271-273.e2.
Hong, G.S., B. Lee, J. Wee, H. Chun, H. Kim, J. Jung, J.Y. Cha, T.R. Riew, G.H. Kim, I.B. Kim, and U. Oh. (2016). Tentonin 3/TMEM150c Confers Distinct Mechanosensitive Currents in Dorsal-Root Ganglion Neuron.s with Proprioceptive Function. Neuron. 91: 107-118.
Kang, H. and C.J. Lee. (2024). Transmembrane proteins with unknown function (TMEMs) as ion channels: electrophysiological properties, structure, and pathophysiological roles. Exp Mol Med 56: 850-860.
Mrschtik, M., J. O''Prey, L.Y. Lao, J.S. Long, F. Beaumatin, D. Strachan, M. O''Prey, J. Skommer, and K.M. Ryan. (2015). DRAM-3 modulates autophagy and promotes cell survival in the absence of glucose. Cell Death Differ 22: 1714-1726.
Ojeda-Alonso, J., V. Bégay, J.A. Garcia-Contreras, A.F. Campos-Pérez, B. Purfürst, and G.R. Lewin. (2022). Lack of evidence for participation of TMEM150C in sensory mechanotransduction. J Gen Physiol 154:.
Pak, S., H. Ryu, S. Lim, T.L. Nguyen, S. Yang, S. Kang, Y.G. Yu, J. Woo, C. Kim, C. Fenollar-Ferrer, J.N. Wood, M.O. Lee, G.S. Hong, K. Han, T.S. Kim, and U. Oh. (2024). Tentonin 3 is a pore-forming subunit of a slow inactivation mechanosensitive channel. Cell Rep 43: 114334.
Park, S.M., K. Kim, E.J. Lee, B.K. Kim, T.J. Lee, T. Seo, I.S. Jang, S.H. Lee, S. Kim, J.H. Lee, and J. Park. (2009). Reduced expression of DRAM2/TMEM77 in tumor cells interferes with cell death. Biochem. Biophys. Res. Commun. 390: 1340-1344.
Wei, M., Z. Zhu, J. Wu, Y. Wang, J. Geng, and Z.H. Qin. (2019). DRAM1 deficiency affects the organization and function of the Golgi apparatus. Cell Signal 63: 109375. [Epub: Ahead of Print]